Pathway: protoheme biosynthesis
Organism: Burkholderia thailandensis (strain ATCC 700388 / DSM 13276 / CCUG 48851 / CIP 106301 / E264)

Class: Porphyrin-containing compound metabolism

Sub-pathway: protoheme from protoporphyrin-IX
Step 1 of 1: Ferrochelatase, gene hemH (BTH_I1303), UniProt Q2SYZ9, EC 4.98.1.1
  heme b + 2 H(+) = protoporphyrin IX + Fe(2+) [RHEA:22584]
  Location: Cytoplasm
  Function: Catalyzes the ferrous insertion into protoporphyrin IX.
  Evidence for the pathway: by sequence model
